MNXR154821: ATP synthase (thylakoid membrane)

Reaction: 13 PMF [side 1] + 3 H(+) [side 2] + 3 ADP [side 2] + 3 phosphate [side 2] = 13 PMF [side 2] + 3 ATP [side 2] + 3 H2O [side 2]
Mass and charge balanced. Transport between compartments.
Compounds:
- PMF (MNXM01; mnx:PMF), H, charge 1, SMILES [H+]
- H(+) (MNXM1; mnx:PROTON), H, charge 1, SMILES [H+]
- ADP (MNXM40333; chebi:456216), C10H12N5O10P2, charge -3, SMILES NC1=NC=NC2=C1N=CN2[C@@H]1O[C@H](COP(=O)([O-])OP(=O)([O-])[O-])[C@@H](O)[C@H]1O
- phosphate (MNXM9; chebi:43474), HO4P, charge -2, SMILES [H]OP(=O)([O-])[O-]
- ATP (MNXM3; chebi:30616), C10H12N5O13P3, charge -4, SMILES NC1=NC=NC2=C1N=CN2[C@@H]1O[C@H](COP(=O)([O-])OP(=O)([O-])OP(=O)([O-])[O-])[C@@H](O)[C@H]1O
- H2O (WATER; mnx:WATER), H2O, charge 0, SMILES [H]O[H]

The same reaction in each source database:
- BiGG ATPSum (ATP synthase (thylakoid membrane)): 3 ATP C10H12N5O13P3 [cytosol] + 10 H+ [cytosol] + 3 H2O H2O [cytosol] = 3 ADP C10H12N5O10P2 [cytosol] + 3 Phosphate [cytosol] + 13 H+ [u]
